An enzyme class
Reactions measured:
- H2O + 1-(1-Alkenyl)-sn-glycero-3-phosphocholine <-> Aldehyde + sn-Glycero-3-phosphocholine
- H2O + 1-(1-Alkenyl)-sn-glycero-3-phosphoethanolamine <-> Aldehyde + sn-Glycero 3-phosphoethanolamine
- H2O + 1-Acyl-sn-glycero-3-phosphoethanolamine <-> Fatty acid + sn-Glycero 3-phosphoethanolamine
- H2O + 2-Acyl-sn-glycero-3-phosphoethanolamine <-> Fatty acid + sn-Glycero 3-phosphoethanolamine

EC 3.3.2.2, alkenylglycerophosphoethanolamine hydrolase (SABIO-RK enzyme)
Other names: 1-(1-alkenyl)-sn-glycero-3-phosphocholine aldehydohydrolase; lysoplasmalogenase; 1-(1-alkenyl)-sn-glycero-3-phosphoethanolamine aldehydohydrolase
Class: Hydrolases > Acting on ether bonds > Ether hydrolases